MNXR133940: deoxyribodipyrimidine photo-lyase

Reaction: cis-syn Cyclobutadipyrimidine (MNXM167451) = 2 Pyrimidine residues (in DNA) (MNXM168947)
Not balanced or not checked.
Compounds:
- cis-syn Cyclobutadipyrimidine (MNXM167451; sabiorkM:23799)
- Pyrimidine residues (in DNA) (MNXM168947; sabiorkM:23797)
EC numbers: 4.1.99.3 (deoxyribodipyrimidine photo-lyase)

The same reaction in each source database:
- SABIO-RK 9722: cis-syn Cyclobutadipyrimidine = 2 Pyrimidine residues (in DNA)
